Equation: 15alpha-stemmadenine + NADP(+) = 17-dehydrostemmadenine + NADPH + 2 H(+)
Left side:
- 15alpha-stemmadenine [15α-stemmadenine(1+)]: CHEBI:142674; formula C21H27N2O3, charge 1; SMILES C/C=C1/C[NH+]2CCc3c([nH]c4ccccc34)[C@@](CO)(C(=O)OC)[C@H]1CC2
- NADP(+) [NADP(3−)]: CHEBI:58349; formula C21H25N7O17P3, charge -3; SMILES NC(=O)c1ccc[n+]([C@@H]2O[C@H](COP(=O)([O-])OP(=O)([O-])OC[C@H]3O[C@@H](n4cnc5c(N)ncnc54)[C@H](OP(=O)([O-])[O-])[C@@H]3O)[C@@H](O)[C@H]2O)c1
Right side:
- 17-dehydrostemmadenine [methyl (1S,2S,16E)-16-ethylidene-2-formyl-4,14-diazatetracyclo[12.2.2.03,11.05,10]octadeca-3(11),5(10),6,8-tetraene-2-carboxylate]: CHEBI:142667; formula C21H24N2O3, charge 0; SMILES C/C=C1/CN2CCc3c([nH]c4ccccc34)[C@@](C=O)(C(=O)OC)[C@H]1CC2
- NADPH [NADPH(4−)]: CHEBI:57783; formula C21H26N7O17P3, charge -4; SMILES NC(=O)C1=CN([C@@H]2O[C@H](COP(=O)([O-])OP(=O)([O-])OC[C@H]3O[C@@H](n4cnc5c(N)ncnc54)[C@H](OP(=O)([O-])[O-])[C@@H]3O)[C@@H](O)[C@H]2O)C=CC1
- 2 x H(+) [hydron]: CHEBI:15378; formula H, charge 1; SMILES [H+]
Reaction SMILES (left to right): [H][C@@]12CC[NH+](CC/C3=C(\NC4=C3C=CC=C4)[C@@]1(CO)C(=O)OC)C/C2=C/C.NC(=O)C1=CC=C[N+]([C@@H]2O[C@H](COP(=O)([O-])OP(=O)([O-])OC[C@H]3O[C@@H](N4C=NC5=C4N=CN=C5N)[C@H](OP(=O)([O-])[O-])[C@@H]3O)[C@@H](O)[C@H]2O)=C1>>[H][C@@]12CCN(CC/C3=C(\NC4=C3C=CC=C4)[C@@]1(C=O)C(=O)OC)C/C2=C/C.NC(=O)C1=CN([C@@H]2O[C@H](COP(=O)([O-])OP(=O)([O-])OC[C@H]3O[C@@H](N4C=NC5=C4N=CN=C5N)[C@H](OP(=O)([O-])[O-])[C@@H]3O)[C@@H](O)[C@H]2O)C=CC1.[H+].[H+]
Status: approved, chemically balanced.

Enzymes curated in Swiss-Prot (1 proteins, 1 organisms):
- Catharanthus roseus (Madagascar periwinkle) (Vinca rosea): Redox2 (A0A2P1GIY9; physiological direction right-to-left; experimental; PMID:29511102)

Literature: PMID:29511102

Enzyme classification: EC 1.1.1.439, 17-dehydrostemmadenine reductase
Cross-references: MetaCyc RXN-19983; KEGG R13349
Rhea entry RHEA:58564.
